SynGO synapse annotation of Ppa2
Organism: Mus musculus
Type: Gene Ontology causal activity model
Rationale: The protein co-purifies with post-synaptic densities in a purification scheme starting from juvenile mouse hippocampus, and is identified by mass spectrometry. - The protein is listed in Sup.Table S12 tab "other fractions". 19/09/2018 Pim - Protein mentioned on row 3154 of Suppl.Table.12. Experimental description: "juvenile mouse hippocampus"

Annotated activities:
1. activity of Ppa2 [cell fractionation, mass spectrometry: PMID 25211037]
   occurs in: synapse (part of hippocampal formation) [PMID 25211037]

Gene products: Ppa2